Organism: Homo sapiens
Source: miRTarBase
Content: experimentally tested microRNA to target interactions; genes are those of the organism named

Weak evidence from HITS-CLIP, PMID 23313552 (7):
ATP1B3 CAPZA1 CPT1A MMADHC PIM1 SLC6A5 SMNDC1

Weak evidence from HITS-CLIP, PMID 23824327 (2):
- CEP70 (centrosomal protein 70)
- SLC22A3 (solute carrier family 22 member 3)

Weak evidence from PAR-CLIP, PMID 20371350 (9):
AASDHPPT DFFA MYBPC1 OPHN1 PPP1R16B SHISA9 XIAP ZNF284 ZNF772

Weak evidence from PAR-CLIP, PMID 21572407 (5):
- ALG1 (ALG1 chitobiosyldiphosphodolichol beta-mannosyltransferase)
- PHF8 (PHD finger protein 8)
- RTN4 (reticulon 4)
- SNAP29 (synaptosome associated protein 29)
- TMEM167A (transmembrane protein 167A)

Weak evidence from PAR-CLIP, PMID 22012620 (12):
- BAK1 (BCL2 antagonist/killer 1)
- CNNM2 (cyclin and CBS domain divalent metal cation transport mediator 2)
- CSRNP3 (cysteine and serine rich nuclear protein 3)
- GGA2 (golgi associated, gamma adaptin ear containing, ARF binding protein 2)
- IRF2BPL (interferon regulatory factor 2 binding protein like)
- KIAA1958 (KIAA1958)
- PARVA (parvin alpha)
- RBM28 (RNA binding motif protein 28)
- SAR1B (secretion associated Ras related GTPase 1B)
- SULT1B1 (sulfotransferase family 1B member 1)
- TOGARAM2 (TOG array regulator of axonemal microtubules 2)
- ZNF853 (zinc finger protein 853)

Weak evidence from PAR-CLIP, PMID 22100165 (2):
- PHKA1 (phosphorylase kinase regulatory subunit alpha 1)
- PCNP (PEST proteolytic signal containing nuclear protein)

Weak evidence from PAR-CLIP, PMID 23446348 (16):
ADAMTS4, CACNG7, SMC1A, XPNPEP2, PLA2G2C, TUBA1B, GPR137C, MBNL3, SLC37A4, COIL, MAML3, LINC02872, GLO1, UBA6, BCAS2, CASP10

Weak evidence from PAR-CLIP, PMID 23592263 (19):
- G2E3 (G2/M-phase specific E3 ubiquitin protein ligase)
- H6PD (hexose-6-phosphate dehydrogenase/glucose 1-dehydrogenase)
- KANSL1 (KAT8 regulatory NSL complex subunit 1)
- MAPKAPK5 (MAPK activated protein kinase 5)
- MDM4 (MDM4 regulator of p53)
- MNT (MAX network transcriptional repressor)
- MRPL9 (mitochondrial ribosomal protein L9)
- MYLK (myosin light chain kinase)
- PEDS1 (plasmanylethanolamine desaturase 1)
- PEDS1-UBE2V1 (PEDS1-UBE2V1 readthrough)
- PRELP (proline and arginine rich end leucine rich repeat protein)
- SACK1C (scaffolding CK1 anchoring protein C)
- SPAM1 (sperm adhesion molecule 1)
- TCEA1 (transcription elongation factor A1)
- TTC14 (tetratricopeptide repeat domain 14)
- UBA1 (ubiquitin like modifier activating enzyme 1)
- UBE2V1 (ubiquitin conjugating enzyme E2 V1)
- UQCRH (ubiquinol-cytochrome c reductase hinge protein)
- ZC3HAV1L (ZC3HAV1 like)

Weak evidence from PAR-CLIP, PMID 24398324 (6):
- GPX8 (glutathione peroxidase 8 (putative))
- FGF5 (fibroblast growth factor 5)
- XKR9 (XK related 9)
- ZNF442 (zinc finger protein 442)
- PARP15 (poly(ADP-ribose) polymerase family member 15)
- GARIN1A (golgi associated RAB2 interactor 1A)

Weak evidence from PAR-CLIP, PMID 26701625 (3):
- ARL8A (ARF like GTPase 8A)
- CLPTM1 (CLPTM1 regulator of GABA type A receptor forward trafficking)
- RCOR1 (REST corepressor 1)

Weak evidence from PAR-CLIP, PMID 27292025 (7):
BSND, CD3D, GRSF1, LETM1, NLRC3, RAP1A, WDR76

microRNA: hsa-miR-1272
